ADAM10: innate immunity interactions
Curated in InnateDB. Organism: Homo sapiens.

- MIR155 interacts with ADAM10 (transcriptional regulation; MIR155 rna, ADAM10 rna). enzymatic study, epithelial cell, embryonic kidney cell line, PMID 23028330